alpha-cyclopiazonate biosynthesis (MetaCyc pathway; reactions matched in BKMS-react)

1. beta-cyclopiazonate + acceptor = alpha-cyclopiazonate + reduced acceptor
   enzyme: beta-cyclopiazonate dehydrogenase (EC 1.21.99.1)
   note: natural substrates, generic
   ids: KEGG R04080; MetaCyc BETA-CYCLOPIAZONATE-DEHYDROGENASE-RXN; BRENDA BR37003
2. acetyl-CoA + malonyl-CoA + soluble [acyl-carrier protein] + H+ = acetoacetyl-[acp] + coenzyme A + CO2
   enzyme:  (EC 2.3.1)
   note: natural substrates, generic, protein
   ids: MetaCyc RXN-15810
3. acetoacetyl-[acp] + L-tryptophan + ATP = cyclo-acetoacetyl-L-tryptophan + AMP + diphosphate + soluble [acyl-carrier protein] + H+
   enzyme:  (EC 6.3.2)
   note: natural substrates, generic, protein
   ids: MetaCyc RXN-15811
4. prenyl diphosphate + cyclo-acetoacetyl-L-tryptophan = beta-cyclopiazonate + diphosphate
   enzyme:  (EC 2.5.1)
   note: natural substrates
   ids: MetaCyc RXN-15812
Gene names in square brackets are Swiss-Prot proteins with that EC number.